Curated chemical-gene interactions, Comparative Toxicogenomics Database
Organism: Homo sapiens

Effects on cell and tissue processes:
- [sodium arsenite affects lipid metabolic process] which results in decreased abundance of the compound, in Hep G2 Cells (PMID 38734222)

Compound: 11-hydroxyprogesterone (MeSH C030228)
